Deleted entry
EC 1.5.3.3
Class: Oxidoreductases > Acting on the CH-NH group of donors > With oxygen as acceptor

Comment:
  Deleted entry: spermine oxidase

History:
  EC 1.5.3.3 created 1961, deleted 1972
